MetaCyc pathway: cinnamate esters biosynthesis

2 reactions in ModelSEED biochemistry, ordered through shared intermediates.

1. rxn01614 | UDPglucose:trans-cinnamate beta-D-glucosyltransferase | UDP-glucose + (E)-Cinnamate <=> UDP + trans-Cinnamoyl beta-D-glucoside | EC 2.4.1.177; dG'0 1.0 +/- 2.1 kcal/mol (dGPredictor)
2. rxn19310 | cinnamate beta-D-glucosyltransferase | (E)-Cinnamate + UDP-GLUCOSE <=> UDP + trans-Cinnamoyl beta-D-glucoside | EC 2.4.1.177

Classes: Cinnamate Biosynthesis; Phenylpropanoid Derivative Biosynthesis; Secondary Metabolite Biosynthesis